# VDAC1 (voltage dependent anion channel 1)

Organism: Homo sapiens
Source: PhosphoSitePlus regulatory sites

Modified sites with a known effect (6):
- S13 phosphorylation: TYADLGKsARDVFTK | domain Porin_3 | function: protein stabilization | process: apoptosis, induced | PMID 18381814; 25296756
- K53 ubiquitylation: SANTETTkVTGSLET | domain Porin_3 | function: ubiquitination | note: restrains the formation of VDAC1 oligomers, mtDNA release and protects against liver fibrosis | PMID 36658227
- S104 phosphorylation: LTFDSSFsPNTGKKN | domain Porin_3; TM | function: protein stabilization | process: apoptosis, induced | PMID 18381814
- T107 phosphorylation: DSSFSPNtGKKNAKI | domain Porin_3 | function: protein stabilization | PMID 25296756
- S193 phosphorylation: DGTEFGGsIYQKVNK | domain Porin_3; TM | function: protein conformation | process: apoptosis, inhibited | note: N-terminus conformation affected; S192A mutation results in cell death | PMID 19158487; 25545271
- K274 ubiquitylation: NVNAGGHkLGLGLEF | domain Porin_3; TM | process: apoptosis, inhibited | note: pathologies of PD by controlling apoptosis | PMID 32047033

Protein type: Channel, misc.; Membrane protein, integral; Mitochondrial
UniProt: P21796
